IL-33/ST2 pathway: therapeutic target and novel biomarker
The IL-33/ST2 pathway: therapeutic target and novel biomarker. Rahul Kakkar, et al. Nat Rev Drug Discov. ;7(10):827-840. PMC4277436, F5

Stimulation of the IL-33/ST2 system might activate a cardioprotective programme in the context of ventricular biomechanical stress, and a number of approaches could be taken to modulate IL-33/ST2 signalling to capitalize on this cardioprotective activity. The IL-33 system may be activated by exogenous administration of IL-33 or by promoting IL-33 release from resident cardiac fibroblasts. Alternatively, availability of IL-33 to its receptor complex could be increased by inhibiting the IL-33 decoy receptor soluble ST2 (sST2). The system could also be activated by pharmacotherapeutics designed to directly stimulate the IL-33 receptor. Intracellular targeting may also be possible: Sequestration of the myeloid differentiation factor 88 (MyD88) by exogenous compounds might mimic the cardioprotective effects of IL-33 administration. If further clarity could be obtained regarding the nature and means by which IL-33 modulates nuclear factor-κB (NF-κB) activity, or with regard to the contribution of NF-κB-independent effects (such as direct stimulation of adaptor protein 1 (AP-1) or extracellular signal-regulated kinase (ERK)) to overall cardioprotection, these may also prove to be points along the IL-33 signalling cascade that are amenable to manipulation. Precisely how the nuclear and non-nuclear effects of IL-33 result in downstream cardioprotection is unclear. Further study into these processes could help identify novel methods of cardioprotection. Due to the involvement of the IL-33/ST2 system in a variety of processes, activation of this pathway may have unintended consequences. The involvement of IL-33 in Th2-mediated inflammation suggests that such a strategy might result in exacerbation of arthritic, asthmatic, rheumatologic and gastrointestinal inflammatory conditions. Conversely, inhibition of the IL-33/ST2 system to modulate these inflammatory conditions could result in increased cardiovascular injury in the face of ventricular strain. Care must be taken if the IL-33/ST2 system is to be manipulated for potential clinical gain.

Possible Homo sapiens genes, matched automatically to the figure's text: CORT, SSTR2, AP2B1, AP2M1, AP2S1, AP3B1, AP3D1, AP3S1, AP3S2, AP1B1, AP1G1, AP1M1, AP1M2, AP1S1, AP1S2, AP1S3, AP4B1, AP4E1, AP4M1, AP4S1, AP5Z1, AP5B1, AP5M1, AP5S1, AP2A1, AP2A2, IL33, MYD88, NFKB1, IL1B, FOS, FOSB, JUN, JUNB, JUND, EPHB2, MAPK1, MAPK3
